Reaction: H2O + beta-Lactam <-> Substituted beta-amino acid (SABIO-RK)
KEGG Reaction: R03743
MetaNetX Reaction: MNXR148330
MetaCyc Reaction: BETA-LACTAMASE-RXN

Bacillus cereus: beta-lactamase (EC 3.5.2.6), blaY (P00809). Source: Cysteinyl peptide inhibitors of Bacillus cereus zinc beta-lactamase (PMID 11249142).
  H2O + beta-Lactam => Substituted beta-amino acid; inhibited by N(2-Mercaptoethyl)phenylacetamide; rate law Competitive inhibition; pH 7, 30 °C; Ki(N(2-Mercaptoethyl)phenylacetamide) 5.62e-05 ± 1.1e-05 M, concentration(N(2-Mercaptoethyl)phenylacetamide) 1e-06 to 0.001 M, concentration(unknown compound) 1e-07 M, concentration(beta-Lactam) 0.00012 to 0.0011 M
  H2O + beta-Lactam => Substituted beta-amino acid; inhibited by N-Phenylacetylglycine; rate law Competitive inhibition; pH 7, 30 °C; concentration(unknown compound) 1e-07 M, concentration(beta-Lactam) 0.00012 to 0.0011 M, concentration(N-Phenylacetylglycine) 1e-06 to 0.001 M, Ki(N-Phenylacetylglycine) 0.001 ± 0.00015 M
  beta-Lactam + H2O => Substituted beta-amino acid; inhibited by N-Phenylacetyl-L-cysteine; rate law Competitive inhibition; pH 7, 30 °C; concentration(N-Phenylacetyl-L-cysteine) 1e-06 to 0.001 M, concentration(beta-Lactam) 0.00012 to 0.0011 M, Ki(N-Phenylacetyl-L-cysteine) 0.000108 ± 3e-06 M, concentration(unknown compound) 1e-07 M
  H2O + beta-Lactam => Substituted beta-amino acid; inhibited by N-Phenylacetyl-DL-penicillamine; rate law Competitive inhibition; pH 7, 30 °C; concentration(beta-Lactam) 0.00012 to 0.0011 M, concentration(unknown compound) 1e-07 M, Ki(N-Phenylacetyl-DL-penicillamine) 0.000515 ± 3.8e-05 M, concentration(N-Phenylacetyl-DL-penicillamine) 1e-06 to 0.001 M
  H2O + beta-Lactam => Substituted beta-amino acid; inhibited by N-Carbobenzoxy-L-cysteine; rate law Competitive inhibition; pH 7, 30 °C; concentration(N-Carbobenzoxy-L-cysteine) 1e-06 to 0.001 M, concentration(beta-Lactam) 0.00012 to 0.0011 M, concentration(unknown compound) 1e-07 M, Ki(N-Carbobenzoxy-L-cysteine) 9.7e-05 ± 5e-06 M
  H2O + beta-Lactam => Substituted beta-amino acid; inhibited by N-Carbobenzoxy-D-cysteine; rate law Competitive inhibition; pH 7, 30 °C; concentration(N-Carbobenzoxy-D-cysteine) 1e-06 to 0.001 M, Ki(N-Carbobenzoxy-D-cysteine) 2.01e-05 ± 1.6e-06 M, concentration(beta-Lactam) 0.00012 to 0.0011 M, concentration(unknown compound) 1e-07 M
  H2O + beta-Lactam => Substituted beta-amino acid; inhibited by N-Carbobenzoxy-L-cysteinyl-glycine; rate law Competitive inhibition; pH 7, 30 °C; concentration(unknown compound) 1e-07 M, Ki(N-Carbobenzoxy-L-cysteinyl-glycine) 4.22e-05 ± 1e-05 M, concentration(beta-Lactam) 0.00012 to 0.0011 M, concentration(N-Carbobenzoxy-L-cysteinyl-glycine) 1e-06 to 0.001 M
  H2O + beta-Lactam => Substituted beta-amino acid; inhibited by N-Carbobenzoxy-DL-cysteinyl-glycine; rate law Competitive inhibition; pH 7, 30 °C; concentration(beta-Lactam) 0.00012 to 0.0011 M, Ki(N-Carbobenzoxy-DL-cysteinyl-glycine) 4.63e-05 ± 1e-07 M, concentration(N-Carbobenzoxy-DL-cysteinyl-glycine) 1e-06 to 0.001 M, concentration(unknown compound) 1e-07 M
  H2O + beta-Lactam => Substituted beta-amino acid; inhibited by N-Carbobenzoxy-L-cysteinyl-DL-alanine; rate law Competitive inhibition; pH 7, 30 °C; concentration(beta-Lactam) 0.00012 to 0.0011 M, concentration(N-Carbobenzoxy-L-cysteinyl-DL-alanine) 1e-06 to 0.001 M, concentration(unknown compound) 1e-07 M, Ki(N-Carbobenzoxy-L-cysteinyl-DL-alanine) 6.2e-05 ± 9.3e-06 M
  H2O + beta-Lactam => Substituted beta-amino acid; inhibited by N-Carbobenzoxy-L-cysteinyl-DL-valanine; rate law Competitive inhibition; pH 7, 30 °C; concentration(beta-Lactam) 0.00012 to 0.0011 M, Ki(N-Carbobenzoxy-L-cysteinyl-DL-valanine) 4.83e-05 ± 2.3e-06 M, concentration(unknown compound) 1e-07 M, concentration(N-Carbobenzoxy-L-cysteinyl-DL-valanine) 1e-06 to 0.001 M
  H2O + beta-Lactam => Substituted beta-amino acid; inhibited by N-Carbobenzoxy-L-cysteinyl-L-leucine; rate law Competitive inhibition; pH 7, 30 °C; concentration(beta-Lactam) 0.00012 to 0.0011 M, Ki(N-Carbobenzoxy-L-cysteinyl-L-leucine) 0.0001355 ± 1.7e-05 M, concentration(unknown compound) 1e-07 M, concentration(N-Carbobenzoxy-L-cysteinyl-L-leucine) 1e-06 to 0.001 M
  beta-Lactam + H2O => Substituted beta-amino acid; inhibited by N-Carbobenzoxy-L-cysteinyl-DL-serine; rate law Competitive inhibition; pH 7, 30 °C; concentration(beta-Lactam) 0.00012 to 0.0011 M, Ki(N-Carbobenzoxy-L-cysteinyl-DL-serine) 7.25e-05 ± 5e-07 M, concentration(N-Carbobenzoxy-L-cysteinyl-DL-serine) 1e-06 to 0.001 M, concentration(unknown compound) 1e-07 M
  H2O + beta-Lactam => Substituted beta-amino acid; inhibited by N-Carbobenzoxy-DL-cysteinyl-L-serine; rate law Competitive inhibition; pH 7, 30 °C; concentration(beta-Lactam) 0.00012 to 0.0011 M, concentration(unknown compound) 1e-07 M, concentration(N-Carbobenzoxy-DL-cysteinyl-L-serine) 1e-06 to 0.001 M, Ki(N-Carbobenzoxy-DL-cysteinyl-L-serine) 8.4e-05 ± 4e-06 M
  H2O + beta-Lactam => Substituted beta-amino acid; inhibited by N-Carbobenzoxy-L-cysteinyl-DL-phenylalanine; rate law Competitive inhibition; pH 7, 30 °C; concentration(beta-Lactam) 0.00012 to 0.0011 M, concentration(unknown compound) 1e-07 M, concentration(N-Carbobenzoxy-L-cysteinyl-DL-phenylalanine) 1e-06 to 0.001 M, Ki(N-Carbobenzoxy-L-cysteinyl-DL-phenylalanine) 1.73e-05 ± 2e-07 M
  H2O + beta-Lactam => Substituted beta-amino acid; inhibited by N-Carbobenzoxy-L-cysteinyl-L-phenylalanine; rate law Competitive inhibition; pH 7, 30 °C; Ki(N-Carbobenzoxy-L-cysteinyl-L-phenylalanine) 2.69e-05 ± 5e-07 M, concentration(beta-Lactam) 0.00012 to 0.0011 M, concentration(N-Carbobenzoxy-L-cysteinyl-L-phenylalanine) 1e-06 to 0.001 M, concentration(unknown compound) 1e-07 M
  H2O + beta-Lactam => Substituted beta-amino acid; inhibited by N-Carbobenzoxy-L-cysteinyl-D-phenylalanine; rate law Competitive inhibition; pH 7, 30 °C; concentration(beta-Lactam) 0.00012 to 0.0011 M, concentration(N-Carbobenzoxy-L-cysteinyl-D-phenylalanine) 1e-06 to 0.001 M, concentration(unknown compound) 1e-07 M, Ki(N-Carbobenzoxy-L-cysteinyl-D-phenylalanine) 9.3e-06 ± 4e-07 M
  H2O + beta-Lactam => Substituted beta-amino acid; inhibited by N-Carbobenzoxy-D-cysteinyl-L-phenylalanine; rate law Competitive inhibition; pH 7, 30 °C; concentration(beta-Lactam) 0.00012 to 0.0011 M, concentration(N-Carbobenzoxy-D-cysteinyl-L-phenylalanine) 1e-06 to 0.001 M, Ki(N-Carbobenzoxy-D-cysteinyl-L-phenylalanine) 1.1e-05 ± 1e-06 M, concentration(unknown compound) 1e-07 M
  H2O + beta-Lactam => Substituted beta-amino acid; inhibited by N-Carbobenzoxy-D-cysteinyl-D-phenylalanine; rate law Competitive inhibition; pH 7, 30 °C; concentration(N-Carbobenzoxy-D-cysteinyl-D-phenylalanine) 1e-06 to 0.001 M, concentration(beta-Lactam) 0.00012 to 0.0011 M, Ki(N-Carbobenzoxy-D-cysteinyl-D-phenylalanine) 3e-06 ± 1e-07 M, concentration(unknown compound) 1e-07 M
  beta-Lactam + H2O => Substituted beta-amino acid; inhibited by N-Carbobenzoxy-L-cysteinyl-DL-proline; rate law Competitive inhibition; pH 7, 30 °C; concentration(N-Carbobenzoxy-L-cysteinyl-DL-proline) 1e-06 to 0.001 M, concentration(beta-Lactam) 0.00012 to 0.0011 M, concentration(unknown compound) 1e-07 M, Ki(N-Carbobenzoxy-L-cysteinyl-DL-proline) 9.5e-05 ± 1.5e-06 M
  H2O + beta-Lactam => Substituted beta-amino acid; inhibited by Captopril; rate law Competitive inhibition; pH 7, 30 °C; concentration(Captopril) 1e-06 to 0.001 M, Ki(Captopril) 4.16e-05 ± 9e-06 M, concentration(unknown compound) 1e-07 M, concentration(beta-Lactam) 0.00012 to 0.0011 M
Escherichia coli: beta-lactamase (EC 3.5.2.6), bla (Q47066). Source: Crystal structure of extended-spectrum beta-lactamase Toho-1: insights into the molecular mechanism for catalytic reaction and substrate specificity expansion (PMID 12962487).
  H2O + beta-Lactam => Substituted beta-amino acid; recombinant; pH 7, 30 °C; Km(beta-Lactam) 3.8e-06 M, kcat/Km(beta-Lactam) 5.5e+06 M^-1 s^-1, kcat 21 s^-1